Functional modulation of sarcolemmal KATP channels by atrial natriuretic peptide-elicited intracellular signaling in adult rabbit ventricular cardiomyocytes
Functional modulation of sarcolemmal KATP channels by atrial natriuretic peptide-elicited intracellular signaling in adult rabbit ventricular cardiomyocytes. Dai-Min Zhang, et al. Am J Physiol Cell Physiol. 2020 Jul 1;319(1):C194-C207. PMC7468895, F8

Working model for the atrial natriuretic peptide (ANP) signaling pathway that stimulates sarcolemmal ATP-sensitive potassium (sarcKATP channels) in intact ventricular cardiomyocytes. Signaling components involved are shown in rectangular or oval shapes (shaded); pharmacological reagents employed in the present study targeting individual signaling components are also depicted (on left). Broken lines depict potential, alternative pathways. We suggest that ANP via activation of particulate guanylyl cyclase (pGC)-linked natriuretic peptide receptor type A (NPR-A) leads to cGMP generation, which in turn activates cGMP-dependent protein kinase (PKG) and triggers downstream signaling that consists of reactive oxygen species (ROS), ERK1/2, CaMKII, and ryanodine receptor type 2 (RyR2), resulting in functional enhancement of sarcKATP channels. mAIP, myristoylated autocamtide-2 related inhibitory peptide for CaMKII; mitoKATP, mitochondrial ATP-sensitive potassium channels; MPG, N-(2-mercaptopropionyl)glycine; SURx, sulfonylurea receptors.
